MNXR148070: 2,5-Diaminopentanoate:2-oxoglutarate aminotransferase

Reaction: 2-oxoglutarate (MNXM1368744) + L-ornithine (MNXM741175) = 5-amino-2-oxopentanoate (MNXM1714) + L-glutamate (MNXM741173)
Mass and charge balanced.
EC numbers: 2.6.1.8 (Deleted entry)

The same reaction in each source database:
- ModelSEED rxn02325 (2,5-Diaminopentanoate:2-oxoglutarate aminotransferase; 2,5-diaminopentanoate:2-oxoglutarate aminotransferase; 2,5-diaminovalerate transaminase; R03248; diamino acid aminotransferase; diamino-acid transaminase): 2-Oxoglutarate + Ornithine = L-Glutamate + 2-Oxo-5-aminovalerate
- ModelSEED rxn15393 (2,5-Diaminopentanoate:2-oxoglutarate aminotransferase; 2,5-diaminopentanoate:2-oxoglutarate aminotransferase; 2,5-diaminovalerate transaminase; R03248; diamino acid aminotransferase; diamino-acid transaminase): 2-Oxoglutarate + Ornithine = L-Glutamate + 2-Oxo-5-aminovalerate
- VMH DAPNTAKGAT: 2-Oxoglutarate + Ornithine => L-glutamate + 5-amino-2-oxopentanoic acid
